Automatic matches of the figure's words to Homo sapiens gene names (unchecked): ATM, ATR, MDM2, CCND1, SLC7A11, CDK4, GPX4

Caption: The p53 signaling pathway
Paper: Reversal of chemotherapy resistance in gastric cancer with traditional Chinese medicine as sensitizer: potential mechanism of action. Chencong Zhou, et al. Front Oncol. 2025;15(NA). PMC11882405, F9
Pathway figure: Reversal of chemotherapy resistance in gastric cancer with traditional Chinese medicine as sensitizer: potential mechanism of action
